Reaction: L-Malate + UDP-N-acetyl-D-glucosamine <-> UDP + N-Acetyl-alpha-D-glucosaminyl L-malate (SABIO-RK)

Bacillus anthracis: Hexosyltransferases (EC 2.4.1), bshA (Q81ST7). Source: Characterization of the N-acetyl-α-D-glucosaminyl l-malate synthase and deacetylase functions for bacillithiol biosynthesis in Bacillus anthracis  (PMID 20799687).
  UDP-N-acetyl-D-glucosamine + L-Malate => UDP + N-Acetyl-alpha-D-glucosaminyl L-malate; rate law Michaelis-Menten; recombinant; pH 7.5, 37 °C; concentration(L-Malate) 0.002 M, kcat/Km(UDP-N-acetyl-D-glucosamine) 7.6e+04 M^-1 s^-1, kcat 28 s^-1, Km(UDP-N-acetyl-D-glucosamine) 0.00037 M, concentration(UDP-N-acetyl-D-glucosamine) 0 to 0.025 M
  L-Malate + UDP-N-acetyl-D-glucosamine => UDP + N-Acetyl-alpha-D-glucosaminyl L-malate; rate law Rapid equilibrium random; recombinant; pH 7.5, 37 °C; kcat/Km(UDP-N-acetyl-D-glucosamine) 6.8e+04 M^-1 s^-1, Km(L-Malate) 5.8e-05 M, concentration(L-Malate) 8e-05 to 0.0012 M, Km(UDP-N-acetyl-D-glucosamine) 0.00022 M, concentration(unknown compound) 0.00015 mg/ml, concentration(UDP-N-acetyl-D-glucosamine) 0.0001 to 0.0015 M, unknown 2.6, kcat 15 s^-1
Bacillus subtilis: Hexosyltransferases (EC 2.4.1), bshA (P42982). Source: Characterization of BshA, bacillithiol glycosyltransferase from Staphylococcus aureus and Bacillus subtilis (PMID 22569254).
  L-Malate + UDP-N-acetyl-D-glucosamine => N-Acetyl-alpha-D-glucosaminyl L-malate + UDP
  UDP-N-acetyl-D-glucosamine + L-Malate => N-Acetyl-alpha-D-glucosaminyl L-malate + UDP
  UDP-N-acetyl-D-glucosamine + L-Malate => UDP + N-Acetyl-alpha-D-glucosaminyl L-malate; inhibited by Bacillithiol
Staphylococcus aureus: Hexosyltransferases (EC 2.4.1). Source: Characterization of BshA, bacillithiol glycosyltransferase from Staphylococcus aureus and Bacillus subtilis (PMID 22569254).
  UDP-N-acetyl-D-glucosamine + L-Malate => N-Acetyl-alpha-D-glucosaminyl L-malate + UDP
  L-Malate + UDP-N-acetyl-D-glucosamine => N-Acetyl-alpha-D-glucosaminyl L-malate + UDP